Data on one enzyme class from the literature (BRENDA)
Natural substrates and products in Streptomyces hygroscopicus subsp. limoneus: validoxylamine A 7'-phosphate + H2O -> validoxylamine A + phosphate (the enhzyme is involved in the biosynthesis of the antifungal agent validamycin A) [Asamizu 2011]
Substrates and products in Streptomyces hygroscopicus subsp. limoneus: trehalose 6-phosphate + H2O -> trehalose + phosphate [Asamizu 2011]; validoxylamine A 7'-phosphate + H2O -> validoxylamine A + phosphate (product: validoxylamine A i.e. (1S,2S,3R,6S)-4-(hydroxymethyl)-6-[[(1S,2S,3S,4R,5R)-2,3,4-trihydroxy-5-(hydroxymethyl)cyclohexyl]amino]cyclohex-4-ene-1,2,3-triol) [Asamizu 2011]
Function in Streptomyces hygroscopicus subsp. limoneus: metabolism (the enzyme is involved in the biosynthesis of the aminocyclitol antibiotic validamycin A) [Asamizu 2011]; metabolism (isolation and sequence analysis of the validamycin gene cluster, the cluster ends with VldH.. Hydrolase VldH could transfer the phosphate group to the hydroxyl moiety (5-hydroxyl) that is eliminated for dehydration) [Singh 2006]
Cloning in Streptomyces hygroscopicus subsp. limoneus: expression in Escherichia coli [Asamizu 2011]

Enzyme: EC 3.1.3.101: validoxylamine A 7'-phosphate phosphatase.
BRENDA pathways: metabolism of disaccharids
KEGG pathways: Biosynthesis of secondary metabolites; Starch and sucrose metabolism
MetaCyc pathways: glycogen biosynthesis III (from alpha-maltose 1-phosphate); trehalose biosynthesis I; trehalose biosynthesis II; trehalose biosynthesis III; validamycin biosynthesis
Protein in Streptomyces hygroscopicus subsp. limoneus: vldH (Q15JF8) [Asamizu 2011, Singh 2006]
Names used in Streptomyces hygroscopicus subsp. limoneus: vldH [Asamizu 2011, Singh 2006]
Protein in Streptomyces hygroscopicus subsp. limoneus KCCM 11405: vldH (Q15JF8) [Singh 2006]

References:
[Asamizu 2011] Asamizu, S.; Yang, J.; Almabruk, K.H.; Mahmud, T. Pseudoglycosyltransferase catalyzes nonglycosidic C-N coupling in validamycin a biosynthesis (2011), J. Am. Chem. Soc., 133, 12124-12135.
[Singh 2006] Singh, D.; Seo, M.J.; Kwon, H.J.; Rajkarnikar, A.; Kim, K.R.; Kim, S.O.; Suh, J.W. Genetic localization and heterologous expression of validamycin biosynthetic gene cluster isolated from Streptomyces hygroscopicus var. limoneus KCCM 11405 (IFO 12704) (2006), Gene, 376, 13-23.